Compound: Physcion
KEGG compound C17045
Also called: Emodin monomethyl ether; Rheochrysidin; Parienin

Properties:
  Formula: C16H12O5
  Exact mass: 284.0685
  Mol weight: 284.26

Classification:
  Lipids > PK  Polyketides > PK13 Aromatic polyketides > PK1304 Anthracenes and phenanthrenes
  Phytochemical compounds > Polyketides > Anthraquinones > Anthraquinone type

Cross-references:
  CAS: 521-61-9
  PubChem: 96023523
  LIPIDMAPS: LMPK13040028
  KNApSAcK: C00019420
  NIKKAJI: J11.586J
